Glycopyrrolate
Homo sapiens, Comparative Toxicogenomics Database, MeSH D006024

Effects on cell and tissue processes:
- [Atropine co-treated with Glycopyrrolate] results in increased regulation of heart rate, in Cardiovascular System (PMID 8280339)
- [Glycopyrrolate co-treated with Pyridostigmine Bromide] results in increased regulation of heart rate, in Cardiovascular System (PMID 8280339)
- Glycopyrrolate results in increased regulation of heart rate, in Cardiovascular System (PMID 16513674, 20660020)
- Glycopyrrolate inhibits the reaction [Acetylcholine results in increased vasodilation], in Forearm, Skin (PMID 15247159)
